Pathway figure: Signaling pathways underlying synaptic plasticity in striatal direct pathway spiny projection neuron
Paper: Molecular Mechanisms Underlying Striatal Synaptic Plasticity: Relevance to Chronic Alcohol Consumption and Seeking. Kim T. Blackwell, et al. Eur J Neurosci. ;49(6):768-783. PMC6165719, F1
Candidate Homo sapiens genes, from OCR of the figure and alias matching: PC, PDE1B, CDK5
Candidate Mus musculus genes, from OCR of the figure and alias matching: pc, pk, Pde1b, Cdk5, Ltp

Caption: Signaling pathways underlying synaptic plasticity in striatal direct pathway spiny projection neuron. (A) Dopamine D1 receptors (D1R) are coupled to the stimulatory subtype of GTP binding protein (GolfGTP), and lead to production of cAMP via adenylyl cyclase (AC). cAMP activates Exchange Protein Activated by cAMP (Epac) and protein kinase A (PKA). Both metabotropic glutamate (mGluR1/5) receptors and acetylcholine muscarinic type 1 (m1) receptors are coupled to Gq subtype of GTP binding protein (GqGTP) which activates phospholipase C (PLC), which produes of diacylgycerol (DAG), which is a substrate for diacylclyercol lipase (Dgl) and also activates calcium bound protein Kinase C (PKC). Acetylcholine also activates muscarinic type 4 (m4) receptors, which are coupled to inhibitory subtype of GTP binding protein (GiGTP) and inhibit the production of cAMP by adenylyl cyclase. Calcium (Ca) binds to various buffers including calmodulin which can activate protein phosphatase 2B (calcineurin; PP2B), phosphodisterase 1B (PDE1B) to degrade cAMP, and calcium calmodulin dependent protein kinase type 2 (CamKII). There are several interactions between these pathways: CamKII phosphorylates and inactivates diacylclyercol lipase, which produces the endocannbinoid 2 arachidonylgycerol (2AG). PKA phosphorylation of DARPP32 inhibits the protein phosphatase type 1 (PP1) that dephosphorylates CamKII. PLC: phospholipase C, PIP2: phosphoinositol bis-phosphate, PP2A: protein phosphatase 2A. (B) Morphology used for simulations, visualized using NeuroRDViz.py (https://www.gihub.com/neuroRD/NeuroRDviz). Most results used the 2 μm dendrite with single spine; simulations on spatial specifity used the 20 μm long dendrite with 10 spines (some attached to the same voxel). In both morphologies, the submembrane voxels are 0.1 μm high, the next layer of voxels are 0.2 μm high, and the central core voxels are 0.3 μm high. Diffusion is axial in the spines and two dimensional in the dendrite.
